MNXR99966: (Gal)3 (Glc)1 (GlcNAc)1 (LFuc)1 (Cer)1 exchange

Reaction: (Gal)3 (Glc)1 (GlcNAc)1 (LFuc)1 (Cer)1 [side 1] = (Gal)3 (Glc)1 (GlcNAc)1 (LFuc)1 (Cer)1 [side 2]
Mass and charge balanced. Transport between compartments.
Compounds:
- (Gal)3 (Glc)1 (GlcNAc)1 (LFuc)1 (Cer)1 (MNXM7938; biggM:galfuc12gal14acglcgalgluside_hs), C57H99N2O32*, charge 0, SMILES [*]C(=O)N[C@@H](CO[C@@H]1O[C@H](CO)[C@@H](O[C@@H]2O[C@H](CO)[C@H](O)[C@H](O[C@@H]3O[C@H](CO)[C@@H](O)[C@H](O[C@@H]4O[C@H](CO)[C@H](O)[C@H](O[C@H]5O[C@H](CO)[C@H](O)[C@H](O)[C@H]5O)[C@H]4O[C@@H]4O[C@@H](C)[C@@H](O)[C@@H](O)[C@@H]4O)[C@H]3NC(C)=O)[C@H]2O)[C@H](O)[C@H]1O)[C@H](O)/C=C/CCCCCCCCCCCCC

The same reaction in each source database:
- BiGG EX_galfuc12gal14acglcgalgluside_hs_e ((Gal)3 (Glc)1 (GlcNAc)1 (LFuc)1 (Cer)1 exchange): (Gal)3 (Glc)1 (GlcNAc)1 (LFuc)1 (Cer)1 [model boundary] = (Gal)3 (Glc)1 (GlcNAc)1 (LFuc)1 (Cer)1 [extracellular]
- BiGG GALFUC12GAL14ACGLCGALGLUSIDEte (Blood group intracellular transport): (Gal)3 (Glc)1 (GlcNAc)1 (LFuc)1 (Cer)1 [cytosol] = (Gal)3 (Glc)1 (GlcNAc)1 (LFuc)1 (Cer)1 [extracellular]
- BiGG GALFUC12GAL14ACGLCGALGLUSIDEtg (Blood group intracellular transport): (Gal)3 (Glc)1 (GlcNAc)1 (LFuc)1 (Cer)1 [cytosol] = (Gal)3 (Glc)1 (GlcNAc)1 (LFuc)1 (Cer)1 [Golgi]
